Long noncoding RNAs on tumor immune escape by regulating immune cells differentiation and function
Roles of long noncoding RNAs on tumor immune escape by regulating immune cells differentiation and function. Lisha Chang, et al. Am J Cancer Res. 2021;11(6):2369-2385. PMC8263655, F3

LncRNA LNMAT1 acts on NF-κB pathway to up-regulate the expression of CCL2 in tumor cells to induce TAMs to differentiate into M2 macrophages. Meanwhile, TAMs can also secrete the lymphangiogenic factor vascular endothelial growth factor C (VEGF-C) and act on the VEGFC/VEGFR3 signaling pathway, ultimately promote tumor immune escapepromotes tumor survival and metastasis.

Text mining of the figure suggests these Homo sapiens genes: CCL2, CCR2, TAM, VEGFC
